A KEGG module

## Required orthologs, block by block
Step 1: bla regulator protein blaR1 (blaR1, K02172)
Step 2: BlaI family transcriptional regulator, penicillinase repressor (blaI, K02171)
Step 3: beta-lactamase class A BlaZ (blaZ, K18766) or beta-lactamase class A (penP, K17836)

## Logical definition
K02172 K02171 (K18766,K17836)

## Organisms with the complete set
- 1009 genomes: Bacteria 1009
- Including Xanthomonas campestris pv. campestris ATCC 33913, Xanthomonas campestris pv. campestris 8004, Xanthomonas campestris pv. raphani, Xanthomonas euvesicatoria pv. vesicatoria, Xanthomonas euvesicatoria pv. citrumelo F1, Xanthomonas citri subsp. citri 306

This module is beta-Lactam resistance, Bla system.
KEGG module M00627
Class: Signature modules > Gene set > Drug resistance

## Pathways
- beta-Lactam resistance (map01501)

## References
- Johnson JW et al. Bacterial cell-wall recycling. Ann N Y Acad Sci 1277:54-75 (2013) doi:10.1111/j.1749-6632.2012.06813.x
- Amoroso A et al. A peptidoglycan fragment triggers beta-lactam resistance in Bacillus licheniformis. PLoS Pathog 8:e1002571 (2012) doi:10.1371/journal.ppat.1002571
